Organism: Pseudomonas entomophila L48
Source: RegPrecise 3
Regulator type: Transcription factor
Regulation mode: repressor
Size: 3 genes in 3 operons
Method: comparative genomics reconstruction; positions are relative to the first gene's start codon

Regulated operons:
Operon nrdB
  Sites: ACACCATATGCTGTGG at -453 (score 4.3); ACACAACATATAGGAT at -422 (score 4.8)
  nrdB (PSEEN1335): Ribonucleotide reductase of class Ia (aerobic), beta subunit (EC 1.17.4.1)
Operon topA
  Site: CCACTATATATAGCGG at -73 (score 5.7)
  topA (PSEEN3725): DNA topoisomerase I (EC 5.99.1.2)
Operon nrdA
  Sites: CCGCATTATCTTGTAT at -432 (score 3.4); CCACTAGATGTTGGGT at -401 (score 5.4)
  nrdA (PSEEN1337): Ribonucleotide reductase of class Ia (aerobic), alpha subunit (EC 1.17.4.1)

Regulon: NrdR regulon
Biological process: Deoxyribonucleotide biosynthesis
Effector: Deoxyribonucleotides
Regulator family: NrdR
Regulator locus tag: PSEEN0587
Regulog: NrdR - Pseudomonadaceae
